Glycan: Dolichyl phosphate
KEGG glycan G10622
Also called: Dolichol phosphate; (P-Dol)1

[Properties]
* Composition: (P-Dol)1

[Reactions]
* Dolichyl phosphate D-mannose + G00145 <=> Dolichyl phosphate + G00146 (R05919, EC 2.4.1.-)
* Dolichyl phosphate D-mannose + G00148 <=> Dolichyl phosphate + G00149 (R05922, EC 2.4.1.-)
* Dolichyl phosphate D-mannose + G00006 <=> Dolichyl phosphate + G10595 (R06258, EC 2.4.1.258)
* Dolichyl phosphate D-mannose + G10595 <=> Dolichyl phosphate + G10596 (R06259, EC 2.4.1.259)
* Dolichyl phosphate D-mannose + G10596 <=> Dolichyl phosphate + G10597 (R06260, EC 2.4.1.260)
* Dolichyl phosphate D-mannose + G10597 <=> Dolichyl phosphate + G00007 (R06261, EC 2.4.1.261)
* Dolichyl D-glucosyl phosphate + G00007 <=> Dolichyl phosphate + G10598 (R06262, EC 2.4.1.267)
* Dolichyl D-glucosyl phosphate + G10598 <=> Dolichyl phosphate + G10599 (R06263, EC 2.4.1.265)
* Dolichyl D-glucosyl phosphate + G10599 <=> Dolichyl phosphate + G00008 (R06264, EC 2.4.1.256, 2.4.1.-)
* Dolichyl phosphate D-mannose + G00149 <=> Dolichyl phosphate + G00140 (R07129, EC 2.4.1.-)
* Dolichyl phosphate D-mannose + [Protein]-L-serine <=> Dolichyl phosphate + G13027 (R07620, EC 2.4.1.109)
* G00146 + Dolichyl phosphate D-mannose <=> G13128 + Dolichyl phosphate (R12350, EC 2.4.1.-)

[Comment]
* Same as: C00110
